High-throughput cluster 56
Organism: Saccharomyces cerevisiae S288C
Source: YHTP2008, clusters from affinity purification and mass spectrometry

Subunits:
1. PEP3
2. PEP5
3. VAM6
4. VPS16
5. VPS33
6. VPS41
7. VPS8

Related known complex: Class C Vps protein complex; Vacuolar assembly complex